# Sauraur_010100005292 regulon

Organism: Staphylococcus aureus subsp. aureus USA300_TCH1516
Source: Abasy Atlas

Targets (171):
- USA300HOU_0621, hydrolase
- USA300HOU_0622, staphylococcal accessory regulator A
- Sauraur_010100012584, lipase precursor
- USA300HOU_2200, hypothetical protein
- USA300HOU_2561, secretory antigen
- Sauraur_010100004132, alpha-hemolysin
- Sauraur_010100007838, CPA3 family monovalent cation (K+ or Na+):proton (H+) antiporter-3, MnhF subunit
- Sauraur_010100014842, hypothetical protein
- Sauraur_010100002520, S14 family endopeptidase Clp
- Sauraur_010100003532, possible PnaS family phosphate:sodium (Na+) symporter
- mnhA1 (USA300HOU_0912), putative monovalent cation/H+ antiporter subunit A
- USA300HOU_2283, D-octopine dehydrogenase
- USA300HOU_2282, NhaC family Na(+)/H(+) antiporter
- Sauraur_010100005307, anti-sigma B factor antagonist
- USA300HOU_1319, PnaS family phosphate:sodium (Na+) symporter
- Sauraur_010100015072, hypothetical protein
- Sauraur_010100008975, mannose-6-phosphate isomerase
- Sauraur_010100008970, hypothetical protein
- Sauraur_010100014992, acetyltransferase, GNAT family protein
- USA300HOU_0123, staphylococcal accessory regulator H1
- USA300HOU_1233, lysophophospholipase
- Sauraur_010100010086, NhaC family sodium:proton (Na+:H) antiporter
- Sauraur_010100010081, D-octopine dehydrogenase
- USA300HOU_0180, hypothetical protein
- USA300HOU_0830, hypothetical protein
- Sauraur_010100008275, APC family amino acid-polyamine-organocation transporter
- USA300HOU_2132, mannose-6-phosphate isomerase
- Sauraur_010100014802, N-glycosyltransferase PgaC
- Sauraur_010100005496, iron-sulfur (Fe-S) cluster formation protein IscU
- Sauraur_010100001858, beta-hemolysin
- Sauraur_010100005491, selenocysteine lyase
- Sauraur_010100015677, ABC superfamily ATP binding cassette transporter, membrane protein
- USA300HOU_1848, hypothetical protein
- USA300HOU_1849, hypothetical protein
- Sauraur_010100003437, glucosamine-6-phosphate isomerase
- Sauraur_010100003432, hypothetical protein
- USA300HOU_2444, ABC transporter ATP-binding protein
- USA300HOU_2443, ABC transporter ATP-binding protein
- Sauraur_010100008205, SIS domain protein
- USA300HOU_0986, hypothetical protein
- Sauraur_010100008200, hypothetical protein
- USA300HOU_2658, hypothetical protein
- USA300HOU_0823, micrococcal nuclease
- splC (USA300HOU_1804), serine protease SplC
- Sauraur_010100015672, ABC superfamily ATP binding cassette transporter, ABC protein
- Sauraur_010100001089, hypothetical protein
- Sauraur_010100014782, intercellular adhesion protein C
- Sauraur_010100007833, putative monovalent cation/H+ antiporter subunit G
- USA300HOU_0997, bifunctional N-acetylmuramoyl-L-alanine amidase/mannosyl-glycoprotein endo-beta-N-acetylglucosaminidase
- mnhC1 (USA300HOU_0910), putative monovalent cation/H+ antiporter subunit C
- Sauraur_010100010031, hypothetical protein
- mnhB1 (USA300HOU_0911), putative monovalent cation/H+ antiporter subunit B
- Sauraur_010100005481, ABC superfamily ATP binding cassette transporter, membrane protein
- Sauraur_010100002345, hypothetical protein
- Sauraur_010100000939, alkaline shock protein 23
- Sauraur_010100003527, phosphate ABC superfamily ATP binding cassette transporter, ABC protein
- Sauraur_010100002340, hydrolase
- Sauraur_010100008840, hypothetical protein
- USA300HOU_2532, hypothetical protein
- USA300HOU_2531, pyruvate oxidase
- USA300HOU_0340, triacylglycerol lipase
- stsP-stpH, S01 family glutamyl endopeptidase
- USA300HOU_2090, UDP-N-acetylglucosamine 1-carboxyvinyltransferase
- USA300HOU_1277, catalase
- Sauraur_010100006761, coagulase precursor
- Sauraur_010100000164, hypothetical protein
- USA300HOU_2497, hypothetical protein
- USA300HOU_2491, fibronectin-binding protein A
- Sauraur_010100014797, intercellular adhesion protein D
- USA300HOU_0918, glycerophosphodiester phosphodiesterase
- USA300HOU_2011, leukocidin subunit
- USA300HOU_2059, RNA polymerase sigma factor SigB
- Sauraur_010100002575, hypothetical membrane protein
- Sauraur_010100007853, CPA3 family monovalent cation (K+ or Na+):proton (H+) antiporter-3, MnhC subunit
- Sauraur_010100009340, S1B family serine protease SplC
- Sauraur_010100007858, CPA3 family monovalent cation (K+ or Na+):proton (H+) antiporter-3, MnhB subunit
- Sauraur_010100005476, ABC superfamily ATP binding cassette transporter, ABC protein
- Sauraur_010100005471, hypothetical membrane protein
- USA300HOU_0564, 3-hexulose-6-phosphate synthase
- USA300HOU_0565, glucose-6-phosphate isomerase
- Sauraur_010100002585, pyruvate oxidase
- Sauraur_010100002580, hypothetical membrane protein
- Sauraur_010100007203, possible S33 family lysophophospholipase
- Sauraur_010100015552, possible decarboxylase
- mnhE1 (USA300HOU_0908), putative monovalent cation/H+ antiporter subunit E
- USA300HOU_0703, hypothetical protein
- USA300HOU_0701, hypothetical protein
- USA300HOU_0704, hypothetical protein
- USA300HOU_0705, hypothetical protein
- USA300HOU_0709, MarR family transcriptional regulator
- USA300HOU_0179, heme-degrading monooxygenase IsdI
- Sauraur_010100005292, DNA-directed RNA polymerase sigma subunit FliA
- USA300HOU_2542, endopeptidase Clp
- USA300HOU_1870, C56 family endopeptidase PfpI
- Sauraur_010100014807, Ica operon transcriptional regulator R
- Sauraur_010100007843, hypothetical protein
- Sauraur_010100010026, formate dehydrogenase alpha subunit
- Sauraur_010100005466, hypothetical protein
- Sauraur_010100007848, CPA3 family monovalent cation (K+ or Na+):proton (H+) antiporter-3, MnhD subunit
- USA300HOU_0577, APC family amino acid-polyamine-organocation transporter
- Sauraur_010100001943, hypothetical protein
- Sauraur_010100008820, hypothetical protein
- USA300HOU_2416, hypothetical protein
- Sauraur_010100000954, BCCT family betaine/carnitine/choline transporter
- Sauraur_010100008825, hypothetical protein
- USA300HOU_0819, fibrinogen-binding protein
- USA300HOU_0874, iron-sulfur (Fe-S) cluster formation protein IscU
- USA300HOU_0875, ABC transporter ATP-binding protein
- USA300HOU_2665, ica operon transcriptional regulator R
- USA300HOU_2178, BCCT family betaine/carnitine/choline transporter
- USA300HOU_0870, ABC transporter ATP-binding protein
- USA300HOU_0871, ABC transporter ATP-binding protein
- USA300HOU_0873, selenocysteine lyase
- Sauraur_010100003937, glycerophosphodiester phosphodiesterase
- Sauraur_010100007553, hypothetical protein
- USA300HOU_2177, hypothetical protein
- USA300HOU_2176, hypothetical protein
- USA300HOU_2669, intercellular adhesion protein C
- USA300HOU_2668, intercellular adhesion protein B
- splA (USA300HOU_1806), serine protease SplA
- USA300HOU_1099, alpha-hemolysin
- Sauraur_010100009330, S1B family serine protease SplA
- USA300HOU_0749, diacylglycerol kinase
- Sauraur_010100013418, dehydrogenase
- cidA (USA300HOU_2533), hypothetical protein
- Sauraur_010100007873, possible bacteriophage integrase
- Sauraur_010100008830, hypothetical protein
- rsbW (USA300HOU_2060), serine-protein kinase RsbW
- Sauraur_010100000944, hypothetical membrane protein
- Sauraur_010100000949, probable membrane-bound oxidoreductase
- Sauraur_010100013098, hypothetical protein
- USA300HOU_2465, hypothetical protein
- USA300HOU_2667, intercellular adhesion protein D
- USA300HOU_0642, bacteriophage integrase
- Sauraur_010100010171, hypothetical protein
- USA300HOU_2666, N-glycosyltransferase PgaC
- USA300HOU_0869, hypothetical protein
- USA300HOU_0868, hypothetical protein
- mnhG1 (USA300HOU_0906), putative monovalent cation/H+ antiporter subunit G
- fabZ (USA300HOU_2089), (3R)-hydroxymyristoyl-[acyl carrier protein] dehydratase
- USA300HOU_2061, anti-sigma B factor antagonist
- mnhD1 (USA300HOU_0909), putative monovalent cation/H+ antiporter subunit D
- Sauraur_010100002425, secretory antigen
- USA300HOU_0395, hypothetical protein
- Sauraur_010100001968, UDP-N-acetylglucosamine 1-carboxyvinyltransferase
- USA300HOU_0410, hypothetical protein
- USA300HOU_1625, hypothetical protein
- USA300HOU_2575, hydrolase
- USA300HOU_2574, hypothetical protein
- Sauraur_010100008800, possible MarR family transcriptional regulator
- USA300HOU_1324, phosphate ABC transporter ATP-binding protein
- Sauraur_010100003087, C56 family endopeptidase PfpI
- USA300HOU_1322, phosphate ABC transporter ATP-binding protein
- USA300HOU_1321, phosphate ABC transporter ATP-binding protein
- USA300HOU_1320, phosphate ABC transporter ATP-binding protein
- mnhF1 (USA300HOU_0907), putative monovalent cation/H+ antiporter subunit F
- Sauraur_010100011257, possible leukocidin subunit
- Sauraur_010100010266, autolysin
- USA300HOU_0996, glutamyl endopeptidase
- Sauraur_010100007048, hypothetical protein
- USA300HOU_2175, alkaline shock protein 23
- USA300HOU_2110, aldehyde dehydrogenase
- USA300HOU_2290, hypothetical protein
- USA300HOU_2291, formate dehydrogenase alpha subunit
- Sauraur_010100006446, hypothetical membrane protein
- Sauraur_010100006441, hypothetical protein
- Sauraur_010100003212, catalase
- Sauraur_010100007558, hypothetical protein
- USA300HOU_2308, dehydrogenase
- USA300HOU_2133, hypothetical protein
- Sauraur_010100003992, hypothetical protein
